Category: Endocytosis related
Organism: Homo sapiens
Source: SignaLink function, function

Members (66):
1. ABI1, ABL1, ARRB2, BTRC, CAV1, CBL, CBLB, CDC42, CRKL, CSNK1G1, CXCR4, DAB2, DKK1, DTX1, DVL2, EGFR, ERBB4, FBXW11, FBXW7, FKBP1A, FZD4, FZD5, HGS, IGF1R, IL13RA1, IL6, INPPL1, ITCH, JAG2, KREMEN2, LRIG1, LRP6, MAML3, MAP3K1, MAP3K13, MAPK11, MARK2, MIB1, MIB2, NEDD4, NEDD9, NEURL1, NFKBIA, NFKBIB, NOTCH1, NTRK3, PRKCZ, PSEN1, PTEN, RAB11A
2. RND1, RNF111, SMURF1, SMURF2, SNIP1, SOCS2, SRC, STAM, SUFU, TGFBR1, TGFBR2, TRAF6, WNT3A, WNT5A, WWP1, YTHDC1